A drug

## Properties
* Formula: C23H34NO3
* Exact mass: 372.2539
* Mol weight: 372.521

## Efficacy
* Adrenocortical hormone biosynthesis inhibitor

## Targets
* HSD3B

## Pathways of the targets
* Steroid hormone biosynthesis (hsa00140)

Name of this drug: Epostane (USAN/INN)
KEGG drug D04035

## Classification
* Target-based classification of drugs > Enzymes > Oxidoreductases (EC1) > Dehydrogenases > HSD3B

## Comment
* Androstene derivative

## Cross-references
* CAS: 80471-63-2
* PubChem: 47206000
* NIKKAJI: J23.284J
